Organism: Bos taurus

Pathways
Cardiolipin Biosynthesis CL(22:5(4Z,7Z,10Z,13Z,16Z)/22:6(4Z,7Z,10Z,13Z,16Z,19Z)/22:6(4Z,7Z,10Z,13Z,16Z,19Z)/20:4(5Z,8Z,11Z,14Z)) (SMP0080232); Cardiolipin Biosynthesis CL(22:5(4Z,7Z,10Z,13Z,16Z)/22:6(4Z,7Z,10Z,13Z,16Z,19Z)/22:6(4Z,7Z,10Z,13Z,16Z,19Z)/22:5(4Z,7Z,10Z,13Z,16Z)) (SMP0080233); Cardiolipin Biosynthesis CL(22:5(4Z,7Z,10Z,13Z,16Z)/22:6(4Z,7Z,10Z,13Z,16Z,19Z)/22:6(4Z,7Z,10Z,13Z,16Z,19Z)/22:5(7Z,10Z,13Z,16Z,19Z)) (SMP0080234); Cardiolipin Biosynthesis CL(22:5(4Z,7Z,10Z,13Z,16Z)/22:6(4Z,7Z,10Z,13Z,16Z,19Z)/22:6(4Z,7Z,10Z,13Z,16Z,19Z)/22:6(4Z,7Z,10Z,13Z,16Z,19Z)) (SMP0080235); Cardiolipin Biosynthesis CL(22:5(7Z,10Z,13Z,16Z,19Z)/16:0/22:5(7Z,10Z,13Z,16Z,19Z)/16:0) (SMP0080236); Cardiolipin Biosynthesis CL(22:5(7Z,10Z,13Z,16Z,19Z)/16:0/22:5(7Z,10Z,13Z,16Z,19Z)/16:1(9Z)) (SMP0080237); Cardiolipin Biosynthesis CL(22:5(7Z,10Z,13Z,16Z,19Z)/16:0/22:5(7Z,10Z,13Z,16Z,19Z)/18:0) (SMP0080238); Cardiolipin Biosynthesis CL(22:5(7Z,10Z,13Z,16Z,19Z)/16:0/22:5(7Z,10Z,13Z,16Z,19Z)/18:1(11Z)) (SMP0080239); Cardiolipin Biosynthesis CL(22:5(7Z,10Z,13Z,16Z,19Z)/16:0/22:5(7Z,10Z,13Z,16Z,19Z)/18:1(9Z)) (SMP0080240); Cardiolipin Biosynthesis CL(22:5(7Z,10Z,13Z,16Z,19Z)/16:0/22:5(7Z,10Z,13Z,16Z,19Z)/18:2(9Z,12Z)) (SMP0080241); Cardiolipin Biosynthesis CL(22:5(7Z,10Z,13Z,16Z,19Z)/16:0/22:5(7Z,10Z,13Z,16Z,19Z)/20:4(5Z,8Z,11Z,14Z)) (SMP0080242); Cardiolipin Biosynthesis CL(22:5(7Z,10Z,13Z,16Z,19Z)/16:0/22:5(7Z,10Z,13Z,16Z,19Z)/22:5(4Z,7Z,10Z,13Z,16Z)) (SMP0080243); Cardiolipin Biosynthesis CL(22:5(7Z,10Z,13Z,16Z,19Z)/16:0/22:5(7Z,10Z,13Z,16Z,19Z)/22:5(7Z,10Z,13Z,16Z,19Z)) (SMP0080244); Cardiolipin Biosynthesis CL(22:5(7Z,10Z,13Z,16Z,19Z)/16:0/22:5(7Z,10Z,13Z,16Z,19Z)/22:6(4Z,7Z,10Z,13Z,16Z,19Z)) (SMP0080245); Cardiolipin Biosynthesis CL(22:5(7Z,10Z,13Z,16Z,19Z)/16:0/22:6(4Z,7Z,10Z,13Z,16Z,19Z)/16:0) (SMP0080246); Cardiolipin Biosynthesis CL(22:5(7Z,10Z,13Z,16Z,19Z)/16:0/22:6(4Z,7Z,10Z,13Z,16Z,19Z)/22:5(4Z,7Z,10Z,13Z,16Z)) (SMP0080247); Cardiolipin Biosynthesis CL(22:5(7Z,10Z,13Z,16Z,19Z)/16:0/22:6(4Z,7Z,10Z,13Z,16Z,19Z)/22:5(7Z,10Z,13Z,16Z,19Z)) (SMP0080248); Cardiolipin Biosynthesis CL(22:5(7Z,10Z,13Z,16Z,19Z)/16:0/22:6(4Z,7Z,10Z,13Z,16Z,19Z)/22:6(4Z,7Z,10Z,13Z,16Z,19Z)) (SMP0080249); Cardiolipin Biosynthesis CL(22:5(7Z,10Z,13Z,16Z,19Z)/16:1(9Z)/22:5(7Z,10Z,13Z,16Z,19Z)/16:1(9Z)) (SMP0080250); Cardiolipin Biosynthesis CL(22:5(7Z,10Z,13Z,16Z,19Z)/16:1(9Z)/22:5(7Z,10Z,13Z,16Z,19Z)/18:1(11Z)) (SMP0080251); Cardiolipin Biosynthesis CL(22:5(7Z,10Z,13Z,16Z,19Z)/16:1(9Z)/22:5(7Z,10Z,13Z,16Z,19Z)/18:1(9Z)) (SMP0080252); Cardiolipin Biosynthesis CL(22:5(7Z,10Z,13Z,16Z,19Z)/16:1(9Z)/22:5(7Z,10Z,13Z,16Z,19Z)/18:2(9Z,12Z)) (SMP0080253); Cardiolipin Biosynthesis CL(22:5(7Z,10Z,13Z,16Z,19Z)/16:1(9Z)/22:5(7Z,10Z,13Z,16Z,19Z)/20:4(5Z,8Z,11Z,14Z)) (SMP0080254); Cardiolipin Biosynthesis CL(22:5(7Z,10Z,13Z,16Z,19Z)/16:1(9Z)/22:5(7Z,10Z,13Z,16Z,19Z)/22:5(4Z,7Z,10Z,13Z,16Z)) (SMP0080255); Cardiolipin Biosynthesis CL(22:5(7Z,10Z,13Z,16Z,19Z)/16:1(9Z)/22:5(7Z,10Z,13Z,16Z,19Z)/22:5(7Z,10Z,13Z,16Z,19Z)) (SMP0080256); Cardiolipin Biosynthesis CL(22:5(7Z,10Z,13Z,16Z,19Z)/16:1(9Z)/22:5(7Z,10Z,13Z,16Z,19Z)/22:6(4Z,7Z,10Z,13Z,16Z,19Z)) (SMP0080257); Cardiolipin Biosynthesis CL(22:5(7Z,10Z,13Z,16Z,19Z)/16:1(9Z)/22:6(4Z,7Z,10Z,13Z,16Z,19Z)/16:1(9Z)) (SMP0080258); Cardiolipin Biosynthesis CL(22:5(7Z,10Z,13Z,16Z,19Z)/16:1(9Z)/22:6(4Z,7Z,10Z,13Z,16Z,19Z)/22:5(4Z,7Z,10Z,13Z,16Z)) (SMP0080259); Cardiolipin Biosynthesis CL(22:5(7Z,10Z,13Z,16Z,19Z)/16:1(9Z)/22:6(4Z,7Z,10Z,13Z,16Z,19Z)/22:5(7Z,10Z,13Z,16Z,19Z)) (SMP0080260); Cardiolipin Biosynthesis CL(22:5(7Z,10Z,13Z,16Z,19Z)/16:1(9Z)/22:6(4Z,7Z,10Z,13Z,16Z,19Z)/22:6(4Z,7Z,10Z,13Z,16Z,19Z)) (SMP0080261); Cardiolipin Biosynthesis CL(22:5(7Z,10Z,13Z,16Z,19Z)/18:0/22:5(7Z,10Z,13Z,16Z,19Z)/16:1(9Z)) (SMP0080262); Cardiolipin Biosynthesis CL(22:5(7Z,10Z,13Z,16Z,19Z)/18:0/22:5(7Z,10Z,13Z,16Z,19Z)/18:0) (SMP0080263); Cardiolipin Biosynthesis CL(22:5(7Z,10Z,13Z,16Z,19Z)/18:0/22:5(7Z,10Z,13Z,16Z,19Z)/18:1(11Z)) (SMP0080264); Cardiolipin Biosynthesis CL(22:5(7Z,10Z,13Z,16Z,19Z)/18:0/22:5(7Z,10Z,13Z,16Z,19Z)/18:1(9Z)) (SMP0080265); Cardiolipin Biosynthesis CL(22:5(7Z,10Z,13Z,16Z,19Z)/18:0/22:5(7Z,10Z,13Z,16Z,19Z)/18:2(9Z,12Z)) (SMP0080266); Cardiolipin Biosynthesis CL(22:5(7Z,10Z,13Z,16Z,19Z)/18:0/22:5(7Z,10Z,13Z,16Z,19Z)/20:4(5Z,8Z,11Z,14Z)) (SMP0080267); Cardiolipin Biosynthesis CL(22:5(7Z,10Z,13Z,16Z,19Z)/18:0/22:5(7Z,10Z,13Z,16Z,19Z)/22:5(4Z,7Z,10Z,13Z,16Z)) (SMP0080268); Cardiolipin Biosynthesis CL(22:5(7Z,10Z,13Z,16Z,19Z)/18:0/22:5(7Z,10Z,13Z,16Z,19Z)/22:5(7Z,10Z,13Z,16Z,19Z)) (SMP0080269); Cardiolipin Biosynthesis CL(22:5(7Z,10Z,13Z,16Z,19Z)/18:0/22:5(7Z,10Z,13Z,16Z,19Z)/22:6(4Z,7Z,10Z,13Z,16Z,19Z)) (SMP0080270); Cardiolipin Biosynthesis CL(22:5(7Z,10Z,13Z,16Z,19Z)/18:0/22:6(4Z,7Z,10Z,13Z,16Z,19Z)/18:0) (SMP0080271); Cardiolipin Biosynthesis CL(22:5(7Z,10Z,13Z,16Z,19Z)/18:0/22:6(4Z,7Z,10Z,13Z,16Z,19Z)/22:5(4Z,7Z,10Z,13Z,16Z)) (SMP0080272); Cardiolipin Biosynthesis CL(22:5(7Z,10Z,13Z,16Z,19Z)/18:0/22:6(4Z,7Z,10Z,13Z,16Z,19Z)/22:5(7Z,10Z,13Z,16Z,19Z)) (SMP0080273); Cardiolipin Biosynthesis CL(22:5(7Z,10Z,13Z,16Z,19Z)/18:0/22:6(4Z,7Z,10Z,13Z,16Z,19Z)/22:6(4Z,7Z,10Z,13Z,16Z,19Z)) (SMP0080274); Cardiolipin Biosynthesis CL(22:5(7Z,10Z,13Z,16Z,19Z)/18:1(11Z)/22:5(7Z,10Z,13Z,16Z,19Z)/18:1(11Z)) (SMP0080275); Cardiolipin Biosynthesis CL(22:5(7Z,10Z,13Z,16Z,19Z)/18:1(11Z)/22:5(7Z,10Z,13Z,16Z,19Z)/18:1(9Z)) (SMP0080276); Cardiolipin Biosynthesis CL(22:5(7Z,10Z,13Z,16Z,19Z)/18:1(11Z)/22:5(7Z,10Z,13Z,16Z,19Z)/18:2(9Z,12Z)) (SMP0080277); Cardiolipin Biosynthesis CL(22:5(7Z,10Z,13Z,16Z,19Z)/18:1(11Z)/22:5(7Z,10Z,13Z,16Z,19Z)/20:4(5Z,8Z,11Z,14Z)) (SMP0080278); Cardiolipin Biosynthesis CL(22:5(7Z,10Z,13Z,16Z,19Z)/18:1(11Z)/22:5(7Z,10Z,13Z,16Z,19Z)/22:5(4Z,7Z,10Z,13Z,16Z)) (SMP0080279); Cardiolipin Biosynthesis CL(22:5(7Z,10Z,13Z,16Z,19Z)/18:1(11Z)/22:5(7Z,10Z,13Z,16Z,19Z)/22:5(7Z,10Z,13Z,16Z,19Z)) (SMP0080280); Cardiolipin Biosynthesis CL(22:5(7Z,10Z,13Z,16Z,19Z)/18:1(11Z)/22:5(7Z,10Z,13Z,16Z,19Z)/22:6(4Z,7Z,10Z,13Z,16Z,19Z)) (SMP0080281); Cardiolipin Biosynthesis CL(22:5(7Z,10Z,13Z,16Z,19Z)/18:1(11Z)/22:6(4Z,7Z,10Z,13Z,16Z,19Z)/18:1(11Z)) (SMP0080282); Cardiolipin Biosynthesis CL(22:5(7Z,10Z,13Z,16Z,19Z)/18:1(11Z)/22:6(4Z,7Z,10Z,13Z,16Z,19Z)/18:1(9Z)) (SMP0080283); Cardiolipin Biosynthesis CL(22:5(7Z,10Z,13Z,16Z,19Z)/18:1(11Z)/22:6(4Z,7Z,10Z,13Z,16Z,19Z)/22:5(4Z,7Z,10Z,13Z,16Z)) (SMP0080284); Cardiolipin Biosynthesis CL(22:5(7Z,10Z,13Z,16Z,19Z)/18:1(11Z)/22:6(4Z,7Z,10Z,13Z,16Z,19Z)/22:5(7Z,10Z,13Z,16Z,19Z)) (SMP0080285); Cardiolipin Biosynthesis CL(22:5(7Z,10Z,13Z,16Z,19Z)/18:1(11Z)/22:6(4Z,7Z,10Z,13Z,16Z,19Z)/22:6(4Z,7Z,10Z,13Z,16Z,19Z)) (SMP0080286); Cardiolipin Biosynthesis CL(22:5(7Z,10Z,13Z,16Z,19Z)/18:1(9Z)/22:5(7Z,10Z,13Z,16Z,19Z)/18:1(9Z)) (SMP0080287); Cardiolipin Biosynthesis CL(22:5(7Z,10Z,13Z,16Z,19Z)/18:1(9Z)/22:5(7Z,10Z,13Z,16Z,19Z)/18:2(9Z,12Z)) (SMP0080288); Cardiolipin Biosynthesis CL(22:5(7Z,10Z,13Z,16Z,19Z)/18:1(9Z)/22:5(7Z,10Z,13Z,16Z,19Z)/20:4(5Z,8Z,11Z,14Z)) (SMP0080289); Cardiolipin Biosynthesis CL(22:5(7Z,10Z,13Z,16Z,19Z)/18:1(9Z)/22:5(7Z,10Z,13Z,16Z,19Z)/22:5(4Z,7Z,10Z,13Z,16Z)) (SMP0080290); Cardiolipin Biosynthesis CL(22:5(7Z,10Z,13Z,16Z,19Z)/18:1(9Z)/22:5(7Z,10Z,13Z,16Z,19Z)/22:5(7Z,10Z,13Z,16Z,19Z)) (SMP0080291); Cardiolipin Biosynthesis CL(22:5(7Z,10Z,13Z,16Z,19Z)/18:1(9Z)/22:5(7Z,10Z,13Z,16Z,19Z)/22:6(4Z,7Z,10Z,13Z,16Z,19Z)) (SMP0080292); Cardiolipin Biosynthesis CL(22:5(7Z,10Z,13Z,16Z,19Z)/18:1(9Z)/22:6(4Z,7Z,10Z,13Z,16Z,19Z)/18:1(11Z)) (SMP0080293); Cardiolipin Biosynthesis CL(22:5(7Z,10Z,13Z,16Z,19Z)/18:1(9Z)/22:6(4Z,7Z,10Z,13Z,16Z,19Z)/18:1(9Z)) (SMP0080294); Cardiolipin Biosynthesis CL(22:5(7Z,10Z,13Z,16Z,19Z)/18:1(9Z)/22:6(4Z,7Z,10Z,13Z,16Z,19Z)/22:5(4Z,7Z,10Z,13Z,16Z)) (SMP0080295); Cardiolipin Biosynthesis CL(22:5(7Z,10Z,13Z,16Z,19Z)/18:1(9Z)/22:6(4Z,7Z,10Z,13Z,16Z,19Z)/22:5(7Z,10Z,13Z,16Z,19Z)) (SMP0080296); Cardiolipin Biosynthesis CL(22:5(7Z,10Z,13Z,16Z,19Z)/18:1(9Z)/22:6(4Z,7Z,10Z,13Z,16Z,19Z)/22:6(4Z,7Z,10Z,13Z,16Z,19Z)) (SMP0080297); Cardiolipin Biosynthesis CL(22:5(7Z,10Z,13Z,16Z,19Z)/18:2(9Z,12Z)/18:2(9Z,12Z)/18:1(11Z)) (SMP0080298); Cardiolipin Biosynthesis CL(22:5(7Z,10Z,13Z,16Z,19Z)/18:2(9Z,12Z)/18:2(9Z,12Z)/18:1(9Z)) (SMP0080299); Cardiolipin Biosynthesis CL(22:5(7Z,10Z,13Z,16Z,19Z)/18:2(9Z,12Z)/22:5(7Z,10Z,13Z,16Z,19Z)/18:2(9Z,12Z)) (SMP0080300); Cardiolipin Biosynthesis CL(22:5(7Z,10Z,13Z,16Z,19Z)/18:2(9Z,12Z)/22:5(7Z,10Z,13Z,16Z,19Z)/20:4(5Z,8Z,11Z,14Z)) (SMP0080301); Cardiolipin Biosynthesis CL(22:5(7Z,10Z,13Z,16Z,19Z)/18:2(9Z,12Z)/22:5(7Z,10Z,13Z,16Z,19Z)/22:5(4Z,7Z,10Z,13Z,16Z)) (SMP0080302); Cardiolipin Biosynthesis CL(22:5(7Z,10Z,13Z,16Z,19Z)/18:2(9Z,12Z)/22:5(7Z,10Z,13Z,16Z,19Z)/22:5(7Z,10Z,13Z,16Z,19Z)) (SMP0080303); Cardiolipin Biosynthesis CL(22:5(7Z,10Z,13Z,16Z,19Z)/18:2(9Z,12Z)/22:5(7Z,10Z,13Z,16Z,19Z)/22:6(4Z,7Z,10Z,13Z,16Z,19Z)) (SMP0080304); Cardiolipin Biosynthesis CL(22:5(7Z,10Z,13Z,16Z,19Z)/18:2(9Z,12Z)/22:6(4Z,7Z,10Z,13Z,16Z,19Z)/18:2(9Z,12Z)) (SMP0080305); Cardiolipin Biosynthesis CL(22:5(7Z,10Z,13Z,16Z,19Z)/18:2(9Z,12Z)/22:6(4Z,7Z,10Z,13Z,16Z,19Z)/22:5(4Z,7Z,10Z,13Z,16Z)) (SMP0080306); Cardiolipin Biosynthesis CL(22:5(7Z,10Z,13Z,16Z,19Z)/18:2(9Z,12Z)/22:6(4Z,7Z,10Z,13Z,16Z,19Z)/22:5(7Z,10Z,13Z,16Z,19Z)) (SMP0080307); Cardiolipin Biosynthesis CL(22:5(7Z,10Z,13Z,16Z,19Z)/18:2(9Z,12Z)/22:6(4Z,7Z,10Z,13Z,16Z,19Z)/22:6(4Z,7Z,10Z,13Z,16Z,19Z)) (SMP0080308); Cardiolipin Biosynthesis CL(22:5(7Z,10Z,13Z,16Z,19Z)/20:4(5Z,8Z,11Z,14Z)/22:5(7Z,10Z,13Z,16Z,19Z)/20:4(5Z,8Z,11Z,14Z)) (SMP0080309); Cardiolipin Biosynthesis CL(22:5(7Z,10Z,13Z,16Z,19Z)/20:4(5Z,8Z,11Z,14Z)/22:5(7Z,10Z,13Z,16Z,19Z)/22:5(4Z,7Z,10Z,13Z,16Z)) (SMP0080310); Cardiolipin Biosynthesis CL(22:5(7Z,10Z,13Z,16Z,19Z)/20:4(5Z,8Z,11Z,14Z)/22:5(7Z,10Z,13Z,16Z,19Z)/22:5(7Z,10Z,13Z,16Z,19Z)) (SMP0080311); Cardiolipin Biosynthesis CL(22:5(7Z,10Z,13Z,16Z,19Z)/20:4(5Z,8Z,11Z,14Z)/22:5(7Z,10Z,13Z,16Z,19Z)/22:6(4Z,7Z,10Z,13Z,16Z,19Z)) (SMP0080312); Cardiolipin Biosynthesis CL(22:5(7Z,10Z,13Z,16Z,19Z)/20:4(5Z,8Z,11Z,14Z)/22:6(4Z,7Z,10Z,13Z,16Z,19Z)/20:4(5Z,8Z,11Z,14Z)) (SMP0080313); Cardiolipin Biosynthesis CL(22:5(7Z,10Z,13Z,16Z,19Z)/20:4(5Z,8Z,11Z,14Z)/22:6(4Z,7Z,10Z,13Z,16Z,19Z)/22:5(4Z,7Z,10Z,13Z,16Z)) (SMP0080314); Cardiolipin Biosynthesis CL(22:5(7Z,10Z,13Z,16Z,19Z)/20:4(5Z,8Z,11Z,14Z)/22:6(4Z,7Z,10Z,13Z,16Z,19Z)/22:5(7Z,10Z,13Z,16Z,19Z)) (SMP0080315); Cardiolipin Biosynthesis CL(22:5(7Z,10Z,13Z,16Z,19Z)/20:4(5Z,8Z,11Z,14Z)/22:6(4Z,7Z,10Z,13Z,16Z,19Z)/22:6(4Z,7Z,10Z,13Z,16Z,19Z)) (SMP0080316); Cardiolipin Biosynthesis CL(22:5(7Z,10Z,13Z,16Z,19Z)/22:5(4Z,7Z,10Z,13Z,16Z)/22:5(7Z,10Z,13Z,16Z,19Z)/22:5(4Z,7Z,10Z,13Z,16Z)) (SMP0080317); Cardiolipin Biosynthesis CL(22:5(7Z,10Z,13Z,16Z,19Z)/22:5(4Z,7Z,10Z,13Z,16Z)/22:5(7Z,10Z,13Z,16Z,19Z)/22:5(7Z,10Z,13Z,16Z,19Z)) (SMP0080318); Cardiolipin Biosynthesis CL(22:5(7Z,10Z,13Z,16Z,19Z)/22:5(4Z,7Z,10Z,13Z,16Z)/22:5(7Z,10Z,13Z,16Z,19Z)/22:6(4Z,7Z,10Z,13Z,16Z,19Z)) (SMP0080319); Cardiolipin Biosynthesis CL(22:5(7Z,10Z,13Z,16Z,19Z)/22:5(4Z,7Z,10Z,13Z,16Z)/22:6(4Z,7Z,10Z,13Z,16Z,19Z)/16:0) (SMP0080320); Cardiolipin Biosynthesis CL(22:5(7Z,10Z,13Z,16Z,19Z)/22:5(4Z,7Z,10Z,13Z,16Z)/22:6(4Z,7Z,10Z,13Z,16Z,19Z)/16:1(9Z)) (SMP0080321); Cardiolipin Biosynthesis CL(22:5(7Z,10Z,13Z,16Z,19Z)/22:5(4Z,7Z,10Z,13Z,16Z)/22:6(4Z,7Z,10Z,13Z,16Z,19Z)/18:0) (SMP0080322); Cardiolipin Biosynthesis CL(22:5(7Z,10Z,13Z,16Z,19Z)/22:5(4Z,7Z,10Z,13Z,16Z)/22:6(4Z,7Z,10Z,13Z,16Z,19Z)/18:1(11Z)) (SMP0080323); Cardiolipin Biosynthesis CL(22:5(7Z,10Z,13Z,16Z,19Z)/22:5(4Z,7Z,10Z,13Z,16Z)/22:6(4Z,7Z,10Z,13Z,16Z,19Z)/18:1(9Z)) (SMP0080324); Cardiolipin Biosynthesis CL(22:5(7Z,10Z,13Z,16Z,19Z)/22:5(4Z,7Z,10Z,13Z,16Z)/22:6(4Z,7Z,10Z,13Z,16Z,19Z)/18:2(9Z,12Z)) (SMP0080325); Cardiolipin Biosynthesis CL(22:5(7Z,10Z,13Z,16Z,19Z)/22:5(4Z,7Z,10Z,13Z,16Z)/22:6(4Z,7Z,10Z,13Z,16Z,19Z)/20:4(5Z,8Z,11Z,14Z)) (SMP0080326); Cardiolipin Biosynthesis CL(22:5(7Z,10Z,13Z,16Z,19Z)/22:5(4Z,7Z,10Z,13Z,16Z)/22:6(4Z,7Z,10Z,13Z,16Z,19Z)/22:5(4Z,7Z,10Z,13Z,16Z)) (SMP0080327); Cardiolipin Biosynthesis CL(22:5(7Z,10Z,13Z,16Z,19Z)/22:5(4Z,7Z,10Z,13Z,16Z)/22:6(4Z,7Z,10Z,13Z,16Z,19Z)/22:5(7Z,10Z,13Z,16Z,19Z)) (SMP0080328); Cardiolipin Biosynthesis CL(22:5(7Z,10Z,13Z,16Z,19Z)/22:5(4Z,7Z,10Z,13Z,16Z)/22:6(4Z,7Z,10Z,13Z,16Z,19Z)/22:6(4Z,7Z,10Z,13Z,16Z,19Z)) (SMP0080329); Cardiolipin Biosynthesis CL(22:5(7Z,10Z,13Z,16Z,19Z)/22:5(7Z,10Z,13Z,16Z,19Z)/22:5(7Z,10Z,13Z,16Z,19Z)/22:5(7Z,10Z,13Z,16Z,19Z)) (SMP0080330); Cardiolipin Biosynthesis CL(22:5(7Z,10Z,13Z,16Z,19Z)/22:5(7Z,10Z,13Z,16Z,19Z)/22:5(7Z,10Z,13Z,16Z,19Z)/22:6(4Z,7Z,10Z,13Z,16Z,19Z)) (SMP0080331); Cardiolipin Biosynthesis CL(22:5(7Z,10Z,13Z,16Z,19Z)/22:5(7Z,10Z,13Z,16Z,19Z)/22:6(4Z,7Z,10Z,13Z,16Z,19Z)/16:0) (SMP0080332); Cardiolipin Biosynthesis CL(22:5(7Z,10Z,13Z,16Z,19Z)/22:5(7Z,10Z,13Z,16Z,19Z)/22:6(4Z,7Z,10Z,13Z,16Z,19Z)/16:1(9Z)) (SMP0080333); Cardiolipin Biosynthesis CL(22:5(7Z,10Z,13Z,16Z,19Z)/22:5(7Z,10Z,13Z,16Z,19Z)/22:6(4Z,7Z,10Z,13Z,16Z,19Z)/18:0) (SMP0080334); Cardiolipin Biosynthesis CL(22:5(7Z,10Z,13Z,16Z,19Z)/22:5(7Z,10Z,13Z,16Z,19Z)/22:6(4Z,7Z,10Z,13Z,16Z,19Z)/18:1(11Z)) (SMP0080335); Cardiolipin Biosynthesis CL(22:5(7Z,10Z,13Z,16Z,19Z)/22:5(7Z,10Z,13Z,16Z,19Z)/22:6(4Z,7Z,10Z,13Z,16Z,19Z)/18:1(9Z)) (SMP0080336); Cardiolipin Biosynthesis CL(22:5(7Z,10Z,13Z,16Z,19Z)/22:5(7Z,10Z,13Z,16Z,19Z)/22:6(4Z,7Z,10Z,13Z,16Z,19Z)/18:2(9Z,12Z)) (SMP0080337); Cardiolipin Biosynthesis CL(22:5(7Z,10Z,13Z,16Z,19Z)/22:5(7Z,10Z,13Z,16Z,19Z)/22:6(4Z,7Z,10Z,13Z,16Z,19Z)/20:4(5Z,8Z,11Z,14Z)) (SMP0080338); Cardiolipin Biosynthesis CL(22:5(7Z,10Z,13Z,16Z,19Z)/22:5(7Z,10Z,13Z,16Z,19Z)/22:6(4Z,7Z,10Z,13Z,16Z,19Z)/22:5(4Z,7Z,10Z,13Z,16Z)) (SMP0080339); Cardiolipin Biosynthesis CL(22:5(7Z,10Z,13Z,16Z,19Z)/22:5(7Z,10Z,13Z,16Z,19Z)/22:6(4Z,7Z,10Z,13Z,16Z,19Z)/22:5(7Z,10Z,13Z,16Z,19Z)) (SMP0080340); Cardiolipin Biosynthesis CL(22:5(7Z,10Z,13Z,16Z,19Z)/22:5(7Z,10Z,13Z,16Z,19Z)/22:6(4Z,7Z,10Z,13Z,16Z,19Z)/22:6(4Z,7Z,10Z,13Z,16Z,19Z)) (SMP0080341); Cardiolipin Biosynthesis CL(22:5(7Z,10Z,13Z,16Z,19Z)/22:6(4Z,7Z,10Z,13Z,16Z,19Z)/22:5(7Z,10Z,13Z,16Z,19Z)/22:6(4Z,7Z,10Z,13Z,16Z,19Z)) (SMP0080342); Cardiolipin Biosynthesis CL(22:5(7Z,10Z,13Z,16Z,19Z)/22:6(4Z,7Z,10Z,13Z,16Z,19Z)/22:6(4Z,7Z,10Z,13Z,16Z,19Z)/16:0) (SMP0080343); Cardiolipin Biosynthesis CL(22:5(7Z,10Z,13Z,16Z,19Z)/22:6(4Z,7Z,10Z,13Z,16Z,19Z)/22:6(4Z,7Z,10Z,13Z,16Z,19Z)/16:1(9Z)) (SMP0080344); Cardiolipin Biosynthesis CL(22:5(7Z,10Z,13Z,16Z,19Z)/22:6(4Z,7Z,10Z,13Z,16Z,19Z)/22:6(4Z,7Z,10Z,13Z,16Z,19Z)/18:0) (SMP0080345); Cardiolipin Biosynthesis CL(22:5(7Z,10Z,13Z,16Z,19Z)/22:6(4Z,7Z,10Z,13Z,16Z,19Z)/22:6(4Z,7Z,10Z,13Z,16Z,19Z)/18:1(11Z)) (SMP0080346); Cardiolipin Biosynthesis CL(22:5(7Z,10Z,13Z,16Z,19Z)/22:6(4Z,7Z,10Z,13Z,16Z,19Z)/22:6(4Z,7Z,10Z,13Z,16Z,19Z)/18:1(9Z)) (SMP0080347); Cardiolipin Biosynthesis CL(22:5(7Z,10Z,13Z,16Z,19Z)/22:6(4Z,7Z,10Z,13Z,16Z,19Z)/22:6(4Z,7Z,10Z,13Z,16Z,19Z)/18:2(9Z,12Z)) (SMP0080348); Cardiolipin Biosynthesis CL(22:5(7Z,10Z,13Z,16Z,19Z)/22:6(4Z,7Z,10Z,13Z,16Z,19Z)/22:6(4Z,7Z,10Z,13Z,16Z,19Z)/20:4(5Z,8Z,11Z,14Z)) (SMP0080349); Cardiolipin Biosynthesis CL(22:5(7Z,10Z,13Z,16Z,19Z)/22:6(4Z,7Z,10Z,13Z,16Z,19Z)/22:6(4Z,7Z,10Z,13Z,16Z,19Z)/22:5(4Z,7Z,10Z,13Z,16Z)) (SMP0080350); Cardiolipin Biosynthesis CL(22:5(7Z,10Z,13Z,16Z,19Z)/22:6(4Z,7Z,10Z,13Z,16Z,19Z)/22:6(4Z,7Z,10Z,13Z,16Z,19Z)/22:5(7Z,10Z,13Z,16Z,19Z)) (SMP0080351); Cardiolipin Biosynthesis CL(22:5(7Z,10Z,13Z,16Z,19Z)/22:6(4Z,7Z,10Z,13Z,16Z,19Z)/22:6(4Z,7Z,10Z,13Z,16Z,19Z)/22:6(4Z,7Z,10Z,13Z,16Z,19Z)) (SMP0080352); Cardiolipin Biosynthesis CL(22:6(4Z,7Z,10Z,13Z,16Z,19Z)/16:0/22:6(4Z,7Z,10Z,13Z,16Z,19Z)/16:0) (SMP0080353); Cardiolipin Biosynthesis CL(22:6(4Z,7Z,10Z,13Z,16Z,19Z)/16:0/22:6(4Z,7Z,10Z,13Z,16Z,19Z)/16:1(9Z)) (SMP0080354); Cardiolipin Biosynthesis CL(22:6(4Z,7Z,10Z,13Z,16Z,19Z)/16:0/22:6(4Z,7Z,10Z,13Z,16Z,19Z)/18:0) (SMP0080355); Cardiolipin Biosynthesis CL(22:6(4Z,7Z,10Z,13Z,16Z,19Z)/16:0/22:6(4Z,7Z,10Z,13Z,16Z,19Z)/18:1(11Z)) (SMP0080356); Cardiolipin Biosynthesis CL(22:6(4Z,7Z,10Z,13Z,16Z,19Z)/16:0/22:6(4Z,7Z,10Z,13Z,16Z,19Z)/18:1(9Z)) (SMP0080357); Cardiolipin Biosynthesis CL(22:6(4Z,7Z,10Z,13Z,16Z,19Z)/16:0/22:6(4Z,7Z,10Z,13Z,16Z,19Z)/18:2(9Z,12Z)) (SMP0080358); Cardiolipin Biosynthesis CL(22:6(4Z,7Z,10Z,13Z,16Z,19Z)/16:0/22:6(4Z,7Z,10Z,13Z,16Z,19Z)/20:4(5Z,8Z,11Z,14Z)) (SMP0080359); Cardiolipin Biosynthesis CL(22:6(4Z,7Z,10Z,13Z,16Z,19Z)/16:0/22:6(4Z,7Z,10Z,13Z,16Z,19Z)/22:5(4Z,7Z,10Z,13Z,16Z)) (SMP0080360); Cardiolipin Biosynthesis CL(22:6(4Z,7Z,10Z,13Z,16Z,19Z)/16:0/22:6(4Z,7Z,10Z,13Z,16Z,19Z)/22:5(7Z,10Z,13Z,16Z,19Z)) (SMP0080361); Cardiolipin Biosynthesis CL(22:6(4Z,7Z,10Z,13Z,16Z,19Z)/16:0/22:6(4Z,7Z,10Z,13Z,16Z,19Z)/22:6(4Z,7Z,10Z,13Z,16Z,19Z)) (SMP0080362); Cardiolipin Biosynthesis CL(22:6(4Z,7Z,10Z,13Z,16Z,19Z)/16:1(9Z)/22:6(4Z,7Z,10Z,13Z,16Z,19Z)/16:1(9Z)) (SMP0080363); Cardiolipin Biosynthesis CL(22:6(4Z,7Z,10Z,13Z,16Z,19Z)/16:1(9Z)/22:6(4Z,7Z,10Z,13Z,16Z,19Z)/18:1(11Z)) (SMP0080364); Cardiolipin Biosynthesis CL(22:6(4Z,7Z,10Z,13Z,16Z,19Z)/16:1(9Z)/22:6(4Z,7Z,10Z,13Z,16Z,19Z)/18:1(9Z)) (SMP0080365); Cardiolipin Biosynthesis CL(22:6(4Z,7Z,10Z,13Z,16Z,19Z)/16:1(9Z)/22:6(4Z,7Z,10Z,13Z,16Z,19Z)/18:2(9Z,12Z)) (SMP0080366); Cardiolipin Biosynthesis CL(22:6(4Z,7Z,10Z,13Z,16Z,19Z)/16:1(9Z)/22:6(4Z,7Z,10Z,13Z,16Z,19Z)/20:4(5Z,8Z,11Z,14Z)) (SMP0080367); Cardiolipin Biosynthesis CL(22:6(4Z,7Z,10Z,13Z,16Z,19Z)/16:1(9Z)/22:6(4Z,7Z,10Z,13Z,16Z,19Z)/22:5(4Z,7Z,10Z,13Z,16Z)) (SMP0080368); Cardiolipin Biosynthesis CL(22:6(4Z,7Z,10Z,13Z,16Z,19Z)/16:1(9Z)/22:6(4Z,7Z,10Z,13Z,16Z,19Z)/22:5(7Z,10Z,13Z,16Z,19Z)) (SMP0080369); Cardiolipin Biosynthesis CL(22:6(4Z,7Z,10Z,13Z,16Z,19Z)/16:1(9Z)/22:6(4Z,7Z,10Z,13Z,16Z,19Z)/22:6(4Z,7Z,10Z,13Z,16Z,19Z)) (SMP0080370); Cardiolipin Biosynthesis CL(22:6(4Z,7Z,10Z,13Z,16Z,19Z)/18:0/22:6(4Z,7Z,10Z,13Z,16Z,19Z)/16:1(9Z)) (SMP0080371); Cardiolipin Biosynthesis CL(22:6(4Z,7Z,10Z,13Z,16Z,19Z)/18:0/22:6(4Z,7Z,10Z,13Z,16Z,19Z)/18:0) (SMP0080372); Cardiolipin Biosynthesis CL(22:6(4Z,7Z,10Z,13Z,16Z,19Z)/18:0/22:6(4Z,7Z,10Z,13Z,16Z,19Z)/18:1(11Z)) (SMP0080373); Cardiolipin Biosynthesis CL(22:6(4Z,7Z,10Z,13Z,16Z,19Z)/18:0/22:6(4Z,7Z,10Z,13Z,16Z,19Z)/18:1(9Z)) (SMP0080374); Cardiolipin Biosynthesis CL(22:6(4Z,7Z,10Z,13Z,16Z,19Z)/18:0/22:6(4Z,7Z,10Z,13Z,16Z,19Z)/18:2(9Z,12Z)) (SMP0080375); Cardiolipin Biosynthesis CL(22:6(4Z,7Z,10Z,13Z,16Z,19Z)/18:0/22:6(4Z,7Z,10Z,13Z,16Z,19Z)/20:4(5Z,8Z,11Z,14Z)) (SMP0080376); Cardiolipin Biosynthesis CL(22:6(4Z,7Z,10Z,13Z,16Z,19Z)/18:0/22:6(4Z,7Z,10Z,13Z,16Z,19Z)/22:5(4Z,7Z,10Z,13Z,16Z)) (SMP0080377); Cardiolipin Biosynthesis CL(22:6(4Z,7Z,10Z,13Z,16Z,19Z)/18:0/22:6(4Z,7Z,10Z,13Z,16Z,19Z)/22:5(7Z,10Z,13Z,16Z,19Z)) (SMP0080378); Cardiolipin Biosynthesis CL(22:6(4Z,7Z,10Z,13Z,16Z,19Z)/18:0/22:6(4Z,7Z,10Z,13Z,16Z,19Z)/22:6(4Z,7Z,10Z,13Z,16Z,19Z)) (SMP0080379); Cardiolipin Biosynthesis CL(22:6(4Z,7Z,10Z,13Z,16Z,19Z)/18:1(11Z)/22:6(4Z,7Z,10Z,13Z,16Z,19Z)/18:1(11Z)) (SMP0080380); Cardiolipin Biosynthesis CL(22:6(4Z,7Z,10Z,13Z,16Z,19Z)/18:1(11Z)/22:6(4Z,7Z,10Z,13Z,16Z,19Z)/18:1(9Z)) (SMP0080381); Cardiolipin Biosynthesis CL(22:6(4Z,7Z,10Z,13Z,16Z,19Z)/18:1(11Z)/22:6(4Z,7Z,10Z,13Z,16Z,19Z)/18:2(9Z,12Z)) (SMP0080382); Cardiolipin Biosynthesis CL(22:6(4Z,7Z,10Z,13Z,16Z,19Z)/18:1(11Z)/22:6(4Z,7Z,10Z,13Z,16Z,19Z)/20:4(5Z,8Z,11Z,14Z)) (SMP0080383); Cardiolipin Biosynthesis CL(22:6(4Z,7Z,10Z,13Z,16Z,19Z)/18:1(11Z)/22:6(4Z,7Z,10Z,13Z,16Z,19Z)/22:5(4Z,7Z,10Z,13Z,16Z)) (SMP0080384); Cardiolipin Biosynthesis CL(22:6(4Z,7Z,10Z,13Z,16Z,19Z)/18:1(11Z)/22:6(4Z,7Z,10Z,13Z,16Z,19Z)/22:5(7Z,10Z,13Z,16Z,19Z)) (SMP0080385); Cardiolipin Biosynthesis CL(22:6(4Z,7Z,10Z,13Z,16Z,19Z)/18:1(11Z)/22:6(4Z,7Z,10Z,13Z,16Z,19Z)/22:6(4Z,7Z,10Z,13Z,16Z,19Z)) (SMP0080386); Cardiolipin Biosynthesis CL(22:6(4Z,7Z,10Z,13Z,16Z,19Z)/18:1(9Z)/22:6(4Z,7Z,10Z,13Z,16Z,19Z)/18:1(9Z)) (SMP0080387); Cardiolipin Biosynthesis CL(22:6(4Z,7Z,10Z,13Z,16Z,19Z)/18:1(9Z)/22:6(4Z,7Z,10Z,13Z,16Z,19Z)/18:2(9Z,12Z)) (SMP0080388); Cardiolipin Biosynthesis CL(22:6(4Z,7Z,10Z,13Z,16Z,19Z)/18:1(9Z)/22:6(4Z,7Z,10Z,13Z,16Z,19Z)/20:4(5Z,8Z,11Z,14Z)) (SMP0080389); Cardiolipin Biosynthesis CL(22:6(4Z,7Z,10Z,13Z,16Z,19Z)/18:1(9Z)/22:6(4Z,7Z,10Z,13Z,16Z,19Z)/22:5(4Z,7Z,10Z,13Z,16Z)) (SMP0080390); Cardiolipin Biosynthesis CL(22:6(4Z,7Z,10Z,13Z,16Z,19Z)/18:1(9Z)/22:6(4Z,7Z,10Z,13Z,16Z,19Z)/22:5(7Z,10Z,13Z,16Z,19Z)) (SMP0080391)

Protein: Dihydroxyacetone phosphate acyltransferase (gene GNPAT, UniProt A4IF87, BMDBP00212) (part 15 of 47)